Caption: Overview of thiol-based metabolic glycoengineering (MGE). (a) Thiol groups can be metabolically installed into cell surface sialic acids by incubating cells with exogenously-supplied ManNAc analogs that have thiol groups masked by acetyl esters [,]; these protecting groups facilitate uptake into cells and then are removed (along with the analog’s hydroxyl esters [,]) by intracellular esterases [,]. The resulting thiol-modified ManNAc analogs intercept the sialic acid biosynthetic pathway and replace naturally-occurring sialic acids (e.g., Neu5Ac, the predominant form of this sugar in humans) in cell surface glycans with their thio-glycosialoside counterparts. (b) In previous work, we described the “scaffold-dependent” activity of thiol-modified sialic acids with short linker lengths between the thiol group and core sugar; an example of a ManNAc analog that installs such a sialic acid into cellular glycans is Ac5ManNTGc [] (). (c) In the current report, we describe thiol-modified analogs (e.g., Ac5ManNTProp and Ac5ManNTBut, also shown in ) with longer linkers (i.e., with 3 or 4 carbon atoms in the N-acyl linker) between the thiol and core sugar that have enhanced scaffold-independent biological responses.
Paper: Glycoengineering Human Neural and Adipose Stem Cells with Novel Thiol-Modified N-Acetylmannosamine (ManNAc) Analogs. Jian Du, et al. Cells. 2021 Feb;10(2):377. PMC7918483, F1
Pathway figure: Thiol-based metabolic glycoengineering (MGE)
